Pathway: L-histidine biosynthesis
Organism: Polynucleobacter necessarius subsp. necessarius (strain STIR1)

Class: Amino-acid biosynthesis

Sub-pathway: L-histidine from 5-phospho-alpha-D-ribose 1-diphosphate
Step 1 of 9: ATP phosphoribosyltransferase regulatory subunit, gene hisZ (Pnec_0675), UniProt B1XU84
  Location: Cytoplasm
  Function: Required for the first step of histidine biosynthesis. May allow the feedback regulation of ATP phosphoribosyltransferase activity by histidine.
  Evidence for the pathway: by sequence model
Step 4 of 9: 1-(5-phosphoribosyl)-5-[(5-phosphoribosylamino)methylideneamino] imidazole-4-carboxamide isomerase, gene hisA (Pnec_0110), UniProt B1XSV2, EC 5.3.1.16
  1-(5-phospho-beta-D-ribosyl)-5-[(5-phospho-beta-D-ribosylamino)methylideneamino]imidazole-4-carboxamide = 5-[(5-phospho-1-deoxy-D-ribulos-1-ylimino)methylamino]-1-(5-phospho-beta-D-ribosyl)imidazole-4-carboxamide [RHEA:15469]
  Location: Cytoplasm
  Evidence for the pathway: by sequence model
Step 5 of 9: Imidazole glycerol phosphate synthase subunit HisF, gene hisF (Pnec_0111), UniProt B1XSV3, EC 4.3.2.10
  5-[(5-phospho-1-deoxy-D-ribulos-1-ylimino)methylamino]-1-(5-phospho-beta-D-ribosyl)imidazole-4-carboxamide + L-glutamine = D-erythro-1-(imidazol-4-yl)glycerol 3-phosphate + 5-amino-1-(5-phospho-beta-D-ribosyl)imidazole-4-carboxamide + L-glutamate + H(+) [RHEA:24793]
  Location: Cytoplasm
  Function: IGPS catalyzes the conversion of PRFAR and glutamine to IGP, AICAR and glutamate. The HisF subunit catalyzes the cyclization activity that produces IGP and AICAR from PRFAR using the ammonia provided by the HisH subunit.
  Evidence for the pathway: by sequence model
Step 6 of 9: Imidazoleglycerol-phosphate dehydratase, gene hisB (Pnec_0108), UniProt B1XSV0, EC 4.2.1.19
  D-erythro-1-(imidazol-4-yl)glycerol 3-phosphate = 3-(imidazol-4-yl)-2-oxopropyl phosphate + H2O [RHEA:11040]
  Location: Cytoplasm
  Evidence for the pathway: by sequence model
